# LutR regulon

Organism: Bacillus clausii KSM-K16
Source: RegPrecise 3
Regulator type: Transcription factor
Regulation mode: repressor
Size: 4 genes in 1 operons
Method: comparative genomics reconstruction; positions are relative to the first gene's start codon

Regulated operons:
- lutP-lutA-lutB-lutC. Site: ATAGTCATCTGATGACCAT at -53 (score 6.4). Genes: lutP (ABC0974): L-lactate permease; lutA (ABC0975): Predicted L-lactate dehydrogenase, Fe-S oxidoreductase subunit; lutB (ABC0976): Predicted L-lactate dehydrogenase, Iron-sulfur cluster-binding subunit; lutC (ABC0977): Predicted L-lactate dehydrogenase, hypothetical protein subunit.

Biological process: Lactate utilization
Effector: L-lactate
Regulator family: GntR/Others
Regulator locus tag: ABC0978
Regulog: LutR - Bacillales
